Published model iPP668: Membrane Lipid Metabolism
Organism: an organism that the file does not name
2 reactions.
The model file names no subsystems; reactions are grouped by the subsystem or pathway that their identifiers have in BiGG, VMH, KEGG or MetaCyc, so a group may be only a fragment of its pathway.

- ACP + accoa <-> acACP + coa in the cytoplasm. Acetyl-CoA ACP transacylase (EC 2.3.1.-, 2.3.1.179, 2.3.1.180), no gene assigned.
- ACP + malcoa <-> coa + malACP in the cytoplasm. Malonyl-CoA-ACP transacylase (EC 2.3.1.-, 2.3.1.0, 2.3.1.39), no gene assigned.